Pathway figure: Antioxidant and Signal-Modulating Effects of Brown Seaweed-Derived Compounds against Oxidative Stress-Associated Pathology
Paper: Antioxidant and Signal-Modulating Effects of Brown Seaweed-Derived Compounds against Oxidative Stress-Associated Pathology. Rahima Begum, et al. Oxid Med Cell Longev. 2021;2021:9974890. PMC8289617, F13

Caption: The biological role of phlorotannins on the function of the cell signaling pathway.
